Cholesterol, HDL
organism not stated, Comparative Toxicogenomics Database, MeSH D008076

Interactions in context:
- APOA1 protein results in increased abundance of Cholesterol, HDL (PMID 16511610)
- [[Fibric Acids results in increased expression of APOA1] co-treated with [Fibric Acids results in increased expression of APOA2]] results in increased abundance of Cholesterol, HDL (PMID 11123853)
- APOA2 protein results in increased abundance of Cholesterol, HDL (PMID 16511610)
- PPARA protein results in increased chemical synthesis of Cholesterol, HDL (PMID 16168052)
